BRE1 E3 ubiquitin-protein ligase complex
Organism: Saccharomyces cerevisiae S288C
Complex Portal accession: CPX-2911
Assembly: Homo-oligomer

E3 ubiquitin-protein ligase. Plays a required role in regulation of RNA polymerase II association with active genes.

Properties: Homomeric - unpublished data in PMID: 19531475 suggests a homotetramer.

Gene Ontology: BRE1 E3 ubiquitin-protein ligase complex (GO:1990352); acid-amino acid ligase activity (GO:0016881); transcription from RNA polymerase II promoter (GO:0006366)

Components:
1. BRE1 (E3 ubiquitin-protein ligase BRE1, UniProt Q07457)

EC: 6.3.2
Evidence: physical interaction evidence used in manual assertion (ECO:0000353); intact:EBI-9101986